# BREAKFIELD_PREDICTED_ATH-MIR397A

Organism: Arabidopsis thaliana
Source: PlantGSEA

Predicted targets of ath-miR397a according to Breakfield et al., Genome Research 2011.

Genes (12):
AT1G20950 AT3G06040 AT3G06470 AT4G33230 CKB3 CLPP3 GLR2.5 IRX12 LAC17 LAC2 TBL14 VPS11

Collection: other
